thyronamine and iodothyronamine metabolism

Organisms with evidence: Mus musculus, Homo sapiens
Source: MetaCyc
The source copy stores no step order; order and directions below are inferred from shared metabolites.

Reactions in order:
1. 3,3',5,5'-tetraiodothyronamine + a reduced unknown electron carrier => 3,3',5-triiodothyronamine + an oxidized unknown electron carrier + iodide + H+ (RXN-12043)
   enzyme: 3,3',5,5'-tetraiodothyronamine 5'-deiodinase, gene not recorded
2. 3,3',5-triiodothyronamine + a reduced unknown electron carrier => 3,3'-diiodothyronamine + an oxidized unknown electron carrier + iodide + H+ (RXN-12045)
   enzyme: 3,3',5-triiodothyronamine 5-deiodinase [Mus musculus], encoded by Dio1 (Q61153)
   enzyme: 3,3',5-triiodothyronamine 5-deiodinase [Homo sapiens], encoded by DIO3 (P55073)
3. 3,3',5,5'-tetraiodothyronamine + a reduced unknown electron carrier => 3,3',5'-triiodothyronamine + an oxidized unknown electron carrier + iodide + H+ (RXN-12044)
   enzyme: 3,3',5,5'-tetraiodothyronamine 5-deiodinase [Homo sapiens], encoded by DIO3 (P55073)
4. 3,3',5'-triiodothyronamine + a reduced unknown electron carrier => 3,3'-diiodothyronamine + an oxidized unknown electron carrier + iodide + H+ (RXN-12046)
   enzyme: 3,3',5'-triiodothyronamine 5'-deiodinase [Mus musculus], encoded by Dio1 (Q61153)
   enzyme: 3,3',5'-triiodothyronamine 5'-deiodinase [Homo sapiens], encoded by DIO2 (Q92813)
5. 3,3'-diiodothyronamine + a reduced unknown electron carrier => 3-iodothyronamine + an oxidized unknown electron carrier + iodide + H+ (RXN-12047)
   enzyme: 3,3'-diiodothyronamine 3'-deiodinase [Mus musculus], encoded by Dio1 (Q61153)
   follows step 2
6. 3,3',5-triiodothyronamine + a reduced unknown electron carrier => 3,5-diiodothyronamine + an oxidized unknown electron carrier + iodide + H+ (RXN-12051)
   enzyme: 3,3',5-triiodothyronamine 3'-deiodinase, gene not recorded
   follows step 1
7. 3,5-diiodothyronamine + a reduced unknown electron carrier => 3-iodothyronamine + an oxidized unknown electron carrier + iodide + H+ (RXN-12052)
   enzyme: 3,5-diiodothyronamine 5-deiodinase [Mus musculus], encoded by Dio1 (Q61153)
   enzyme: 3,5-diiodothyronamine 5-deiodinase [Homo sapiens], encoded by DIO3 (P55073)
8. 3-iodothyronamine + a reduced unknown electron carrier => thyronamine + an oxidized unknown electron carrier + iodide + H+ (RXN-12049)
   enzyme: 3-iodothyronamine deiodinase [Homo sapiens], encoded by DIO3 (P55073)
   follows step 5
9. 3,3'-diiodothyronamine + a reduced unknown electron carrier => 3'-iodothyronamine + an oxidized unknown electron carrier + iodide + H+ (RXN-12048)
   enzyme: 3,3'-diiodothyronamine 3-deiodinase [Homo sapiens], encoded by DIO3 (P55073)
   follows step 2, 4
10. 3,3',5'-triiodothyronamine + a reduced unknown electron carrier => 3',5'-diiodothyronamine + an oxidized unknown electron carrier + iodide + H+ (RXN-12053)
   enzyme: 3,3',5'-triiodothyronamine 3-deiodinase [Homo sapiens], encoded by DIO3 (P55073)
   follows step 3
11. 3',5'-diiodothyronamine + a reduced unknown electron carrier => 3'-iodothyronamine + an oxidized unknown electron carrier + iodide + H+ (RXN-12054)
   enzyme: 3',5'-diiodothyronamine 5'-deiodinase [Homo sapiens], encoded by DIO2 (Q92813)
   enzyme: 3',5'-diiodothyronamine 5'-deiodinase [Mus musculus], encoded by Dio1 (Q61153)
12. 3'-iodothyronamine + a reduced unknown electron carrier => thyronamine + an oxidized unknown electron carrier + iodide + H+ (RXN-12050)
   enzyme: 3'-iodothyronamine deiodinase, gene not recorded
   follows step 9

Genes (3): Dio1, DIO3, DIO2

Identifier: PWY-6688
Pathway class: Hormone, Neurotransmitter, and Signaling Molecule Degradation
Expected taxonomic range: Vertebrata
